NGF: pathway-derived functional interactions
Reactome functional interaction network. Organism: Homo sapiens.

- NGF acts on [activation, catalysis] MAPK8, SMPD2.
- NGF acts on [activation, same complex, shared input] GRB2, NTRK1, PRDM4, SHC1, SHC2, SHC3.
- NGF acts on [activation] AGAP2, CASP6, CYCS, DNAJA3, EPB41L1, HRAS, MAPK1, MAPK10, MAPK3, MAPK9, RAC1, RASGRF1, RHOG.
- NGF acts on [catalysis, same complex] RAP1A.
- NGF acts on [catalysis] CASP2, CASP3, NFKB1, NFKBIA, RELA, STAT3.
- NGF acts on and is acted on by [activation, same complex, shared input] PIK3CA, PIK3R1.
- NGF inhibits (-) [inhibition, same complex, shared input] IRAK1, PRKCI, PRKCZ, RIPK2, SQSTM1, TRAF6.
- NGF inhibits (-) and is acted on by [activation, inhibition, same complex, shared input] NGFR.
- NGF is acted on by [activation, catalysis] FURIN.
- NGF is acted on by [activation, same complex, shared input] MYD88.
- NGF is acted on by [activation] DNM1, DYNLT1, MMP7, PLG.
- NGF is acted on by [catalysis] APH1A, APH1B, DNAL4, NCSTN, PCSK5, PCSK6, PSEN1, PSEN2, PSENEN.
- NGF is acted on by [expression control] JUN.
- NGF is functionally linked, without direction, to [activation, inhibition, same complex, shared input] IKBKB.
- NGF is functionally linked, without direction, to [activation, inhibition] CHUK, IKBKG.
- NGF is functionally linked, without direction, to [same complex, shared input] AATF, AP2A1, AP2A2, AP2B1, AP2M1, AP2S1, ARHGAP32, ARHGDIA, BEX1, BEX3, BRAF, CLTA, CLTC, CRK, CRKL, CSK, FAIM, FRS2, GIPC1, IRS1, IRS2, ITGB3BP, KIDINS220, MAGEH1, MATK, NDN, NEDD4L, NSMCE3, PDGFRA, PIK3CB, PIK3R2, PLCG1, PRKACB, RAPGEF1, RGS19, RHOA, RIT1, RIT2, SH3GL2, SORCS3, SORT1, TRPV1, YWHAB, YWHAE, ZNF274.
- NGF is functionally linked, without direction, to [same complex] JAK2.
- NGF is functionally linked, without direction, to [shared input] E2F1, RPS27A, UBA52, UBB, UBC.
- NGF is inhibited by (-) [inhibition, same complex, shared input] MAGED1.